# Lipg, lipase, endothelial (Mus musculus)

Lipid-related gene in the LIPID MAPS Proteome Database (LMP002173). Gene ID 16891. UniProt Q9WVG5.

Synonyms: 3110013K01Rik; EL; lipase; mEDL
Map Location: 18 18 E2
Similarity: Belongs to the AB hydrolase superfamily. Lipase family.
GO function: lipoprotein lipase activity (IEA); phosphatidylcholine 1-acylhydrolase activity (ISO)
GO process: cell proliferation (IEA); cholesterol homeostasis (IEA); high-density lipoprotein particle remodeling (IEA); lipid metabolic process (IEA); phospholipid homeostasis (IEA); positive regulation of cholesterol transport (IEA); positive regulation of high-density lipoprotein particle clearance (IEA); regulation of lipoprotein metabolic process (IMP); response to nutrient (IEA); reverse cholesterol transport (IEA)
GO component: extracellular space (IEA)
Domains: Alpha/Beta hydrolase fold; Lipase, N-terminal; Lipase/lipooxygenase, PLAT/LH2; Lipoprotein lipase; Lipoprotein_lipase_LIPH; PLAT/LH2 domain; Triacylglycerol lipase family